Nanotopographical Surfaces for Stem Cell Fate Control: Engineering Mechanobiology from the Bottom
Nanotopographical Surfaces for Stem Cell Fate Control: Engineering Mechanobiology from the Bottom. Weiqiang Chen, et al. Nano Today. ;9(6):759-784. PMC4394389, Figure 8

(left) On pro-integrin clustering surfaces, which could be either smooth or composed of certain nanotopographical features, integrins could undergo free lateral recruitment and ligation with ECM proteins, and thus cluster and form mature, stable FAs together with the unhindered recruitment of FA adaptor proteins. This process initiates signals from plasma membrane, enhancing FAK/ERK signaling, as well as RhoA activity, which further promoting CSK contractility (through RhoA/ROCK) as well as stress fiber formation. CSK contractility, as an important mediator of mechanotransduction, could provide positive feedback to the FAs. In addition, CSK force could also induce phosphorylation of emerin, a nuclear envelope-located protein, and thus initiate nuclear mechanotransduction through enhanced nuclear actin polymerization and subsequent nuclear translocation of MAL, a transcription cofactor of SRF. In the meantime, prominent stress fibers formed in cells on smooth surfaces could promote the nuclear translocation of YAP/TAZ, a transcription co-factor of TEAD. Nuclear shuttling of SMAD 2/3 (R-SMAD), the transcription factor downstream of TGFβ signaling, is also controlled by YAP/TAZ translocation. (right) On surfaces containing anti-integrin clustering nanotopographical cues, although integrins could still freely diffuse laterally, the nanoscale surface features restrict the ligation of additional integrins to the ECM proteins, which further restrict successful recruitment and clustering of integrins and other FA proteins, resulting in smaller, less stable FAs. Such process disrupts the activation of RhoA and therefore limits the formation of stress fibers and might induce high cytoplasmic G-actin level, which inhibits the nuclear translocation of MAL and thus SRF signaling. Unlike nanotopographical surfaces that promote integrin clustering, anti-integrin clustering surfaces containing different types of nanoscale structures could not sustain FAK activation and downstream signaling. Last but not the least, compromised stress fibers and FAs on nanotopographical substrates could potentially intersect with Hippo/YAP pathway by enhancing YAP/TAZ phosphorylation via either Lats-dependent or –independent mechanisms, resulting in cytoplasmic retention of YAP/TAZ.

Candidate Homo sapiens genes, from OCR of the figure and alias matching: MAL, CSK, RHOA
